Relations of Homo sapiens LRAT in HumanCyc, through Pathway Commons
Pathway Commons derived these pairs by rule from the database's reactions. Any PMIDs belong to those reactions, and may not test the pair.

LRAT catalyses a step that follows the step catalysed by ABHD14B [PMID 31478652]; ACAA1 [PMID 6766863, 11330072]; ACAA2 [PMID 18371312]; ACAT1 [PMID 5725512, 17371050]; ACAT2 [PMID 15733928]; ACLY [PMID 22718913]; ACSS1; ACSS2 [PMID 10843999]; ACSS3; ALDH1B1; ALDH3A1; ALDH3B1; ALDH3B2; ALDH6A1 [PMID 1527093]; CEPT1 [PMID 1503811, 9920938, 10191259, 14596594, 15474300]; CHPT1 [PMID 1503811, 9920938, 14596594, 15474300]; HADHB; HMGCL [PMID 8027038]; HMGCLL1 [PMID 22865860]; LPCAT1 [PMID 9920938]; LPCAT2 [PMID 9920938]; LPCAT3 [PMID 9920938]; LPCAT4 [PMID 9920938]; MLYCD [PMID 10455107]; SCP2 [PMID 10706581].
LRAT catalyses a step that precedes the step catalysed by AACS; ABHD14B [PMID 31478652]; ACAA1 [PMID 6766863, 11330072]; ACAA2 [PMID 18371312]; ACAT1 [PMID 5725512, 17371050]; ACAT2 [PMID 15733928]; ACLY [PMID 22718913]; ACSBG1; ACSBG2; ACSF3 [PMID 21846720]; ACSL1 [PMID 10548543]; ACSL3; ACSL6 [PMID 15655248]; ACSM1 [PMID 10434065, 11470804]; ACSM3; ACSM4; ACSM5; ACSM6; ACSS1; ACSS2 [PMID 10843999]; ACSS3; ALDH1B1; ALDH3A1; ALDH3B1; ALDH3B2.
LRAT catalyses a step that precedes the step catalysed by ALDH6A1 [PMID 1527093, 10947204]; BCKDHA [PMID 2365818, 3718468, 9621512]; BCKDHB [PMID 2365818, 3718468, 9621512]; CPT1A [PMID 9691089]; CPT1B [PMID 9344464]; CPT1C; CPT2 [PMID 1528846]; DBT [PMID 2365818, 3718468, 9621512]; DHTKD1 [PMID 23141293]; DLD [PMID 2365818, 3718468, 9621512]; HADHB [PMID 7639525]; SCP2 [PMID 10706581]; SLC27A2 [PMID 10198260, 21683154]; SLC27A4 [PMID 15653672]; SLC27A5.
LRAT controls consumption of acetyl-CoA(4-); alpha-2,8-linked polymer of sialic acid.
LRAT controls production of Polysialic acid acetylated at O-7; coenzyme A(4-).